2-methylene-alpha-oxocyclopropanepropanoic acid (cpd37302) in ModelSEED biochemistry

formula C7H7O3, charge -1, mass 139.13; SMILES C=C1CC1CC(=O)C(=O)[O-]; InChIKey IKTGVEIOCJLOFU-UHFFFAOYSA-M

Synonyms: 3-(2-methylidenecyclopropyl)-2-oxopropanoic acid; beta-methylenecyclopropyl pyruvate; ketohypoglycin; methylenecyclopropylpyruvate

MetaCyc CPD-9739

Formed in:
- H+ + 2-(2-methylidenecyclopropyl)-3-oxobutanedioic acid => CO2 + 2-methylene-alpha-oxocyclopropanepropanoic acid (rxn25418, EC 4.1.1.-)
Consumed in:
- L-Alanine + 2-methylene-alpha-oxocyclopropanepropanoic acid <=> Pyruvate + L-Hypoglycin (rxn25419, EC 2.6.1.-)